Organism: Arabidopsis thaliana
Source: PlantGSEA

Genes (12):
- HA5 (plasma membrane H+-ATPase)
- HA8 (H[+]-ATPase 8)
- HA4 (H[+]-ATPase 4)
- AT4G11730 (Cation transporter/ E1-E2 ATPase family protein)
- HA1 (H[+]-ATPase 1)
- HA3 (H[+]-ATPase 3)
- HA7 (H[+]-ATPase 7)
- HA9 (H[+]-ATPase 9)
- HA6 (H[+]-ATPase 6)
- HA11 (H[+]-ATPase 11)
- AHA10 (autoinhibited H[+]-ATPase isoform 10)
- HA2 (H[+]-ATPase 2)

Gene set: PRIMARY_PUMPS_(ATPASES)_GENE_FAMILIES_PLASMA_MEMBRANE_H+-ATPASE_FAMILY
Primary Pumps (ATPases) Gene Families ,Plasma membrane H+-ATPase family
Collection: other
